Causal activity model. Organism: Mus musculus.

Other statements:
- A0A1W6AWH1 (located in nuclear membrane) [experimental: PMID 28600179]
- Nrm (located in nuclear membrane) [experimental: PMID 28600179]

Gene products: A0A1W6AWH1, Nrm

Model: Nurim isoform localization